Organism: Leuconostoc mesenteroides subsp. mesenteroides (strain ATCC 8293 / DSM 20343 / BCRC 11652 / CCM 1803 / JCM 6124 / NCDO 523 / NBRC 100496 / NCIMB 8023 / NCTC 12954 / NRRL B-1118 / 37Y)

Member: Coproporphyrin III ferrochelatase, gene cpfC (LEUM_0412), UniProt Q03Z41, EC 4.99.1.9
  coproporphyrin III + Fe(2+) => Fe-coproporphyrin III + 2 H(+) [RHEA:49572]
  Location: Cytoplasm
  Function: Involved in coproporphyrin-dependent heme b biosynthesis. Catalyzes the insertion of ferrous iron into coproporphyrin III to form Fe-coproporphyrin III.
  Evidence for the pathway: by sequence model

Pathway: protoheme biosynthesis (porphyrin-containing compound metabolism) in Leuconostoc mesenteroides subsp. mesenteroides (strain ATCC 8293 / DSM 20343 / BCRC 11652 / CCM 1803 / JCM 6124 / NCDO 523 / NBRC 100496 / NCIMB 8023 / NCTC 12954 / NRRL B-1118 / 37Y).
